ATP10B
Organism: Homo sapiens
Identifier: O94823
Protein name: Phospholipid-transporting ATPase VB

Regulation collected from pathway and interaction resources:
- FOXP3 (Forkhead box protein P3) regulates transcription of ATP10B [HTRIdb; PMID 20554955]

Intercellular roles and location: intracellular, receptor, transmembrane